Pathway figure: Venlafaxine Mitigates Depressive-Like Behavior in Ovariectomized Rats by Activating the EPO/EPOR/JAK2 Signaling Pathway and Increasing the Serum Estradiol Level
Paper: Venlafaxine Mitigates Depressive-Like Behavior in Ovariectomized Rats by Activating the EPO/EPOR/JAK2 Signaling Pathway and Increasing the Serum Estradiol Level. Muhammed A. Saad, et al. Neurotherapeutics. 2019 Apr;16(2):404-415. PMC6554373, GA
Automatic matches of the figure's words to Homo sapiens gene names (unchecked): EPO, POR, JAK2, BDNF, BCL2

Caption: ᅟ
